Regulog: BirA - Listeriaceae
Species: Listeriaceae
Database: RegPrecise 3
Biological process: Biotin biosynthesis
Effector: Biotin
Regulator family: BirA
Regulator type: Transcription factor
Regulation mode: repressor
Genomes: Listeria innocua Clip11262 (1 genes); Listeria welshimeri serovar 6b str. SLCC5334 (1 genes); Listeria seeligeri serovar 1/2b str. SLCC3954 (1 genes)
Most common sites: ATGTTAAC-(15)-GTTTACAT

Regulated gene orthologs, most conserved first:
- bioY (Substrate-specific component BioY of biotin ECF transporter): 3 of 3 genomes (lin0607, lwe0568, lse_0508)
